Curated chemical-gene interactions, Comparative Toxicogenomics Database
Organism: Capra hircus

Effects on cell and tissue processes:
- [the compound results in decreased negative regulation of catalytic activity] which results in decreased carbonate dehydratase activity, in Liver, Cell-Free System (PMID 29131471)
- the compound results in decreased negative regulation of catalytic activity, in Liver, Cell-Free System (PMID 29131471)

Compound: abamectin (MeSH C048324)
